An enzyme

Reaction:
2 nitric oxide + menaquinol = nitrous oxide + menaquinone + H2O

Reactions in KEGG:
2 Nitric oxide + Menaquinol <=> Nitrous oxide + Menaquinone + H2O (R09445)

Substrates:
nitric oxide; menaquinol

Products:
nitrous oxide; menaquinone; H2O

The enzyme described above: nitric oxide reductase (menaquinol)
EC 1.7.5.2
Class: Oxidoreductases > Acting on other nitrogenous compounds as donors > With a quinone or similar compound as acceptor

Comment:
Contains copper.

History:
EC 1.7.5.2 created 2011

References:
Cramm R et al. Purification and characterization of the single-component nitric oxide reductase  from Ralstonia eutropha H16. FEBS Lett 460:6-10 (1999) PMID:10571051
Suharti et al. A novel copper A containing menaquinol NO reductase from Bacillus azotoformans. Biochemistry 40:2632-9 (2001) PMID:11327887
Suharti et al. NO reductase from Bacillus azotoformans is a bifunctional enzyme accepting electrons from menaquinol and a specific endogenous membrane-bound cytochrome c551. Biochemistry 43:13487-95 (2004) PMID:15491156
